Organism: Salmonella arizonae (strain ATCC BAA-731 / CDC346-86 / RSK2980)

Member: L-rhamnose mutarotase, gene rhaM (SARI_03604), UniProt A9MI70, EC 5.1.3.32
  alpha-L-rhamnose = beta-L-rhamnose [RHEA:25584]
  Location: Cytoplasm
  Evidence for the pathway: by sequence model

Pathway: L-rhamnose metabolism (carbohydrate metabolism) in Salmonella arizonae (strain ATCC BAA-731 / CDC346-86 / RSK2980).
